Curated chemical-gene interactions, Comparative Toxicogenomics Database (part 2 of 2)
Organism: Rattus norvegicus

- PTEN protein mutant form inhibits the reaction [the compound results in increased activity of NGFR protein] (PMID 21084616)
- Edaravone inhibits the reaction [the compound results in increased expression of NOS1 protein] (PMID 18672383)
- [the compound co-treated with Lithium] results in increased expression of NOS1 protein (PMID 20149694)
- Tacrolimus inhibits the reaction [[Lithium co-treated with the compound] results in increased expression of NOS1 protein] (PMID 20149694)
- Edaravone inhibits the reaction [the compound results in increased expression of NOS2 protein] (PMID 18672383)
- [the compound co-treated with Lithium] results in increased expression of NOS2 protein (PMID 20149694)
- Resveratrol inhibits the reaction [the compound results in increased expression of NOS2 mRNA] (PMID 23211629)
- Resveratrol inhibits the reaction [the compound results in increased expression of NOS2 protein] (PMID 23211629)
- Sirolimus inhibits the reaction [the compound results in increased expression of NOS2 mRNA] (PMID 23211629)
- Sirolimus inhibits the reaction [the compound results in increased expression of NOS2 protein] (PMID 23211629)
- Tacrolimus inhibits the reaction [[Lithium co-treated with the compound] results in increased expression of NOS2 protein] (PMID 20149694)
- Scopolamine inhibits the reaction [the compound results in increased expression of NOVA1 mRNA] (PMID 20470870)
- Scopolamine inhibits the reaction [the compound results in decreased expression of NOVA2 mRNA] (PMID 20470870)
- [Lithium Chloride co-treated with the compound] affects the reaction [Dexamethasone results in increased expression of NR3C1 mRNA] (PMID 32494933)
- [Lithium Chloride co-treated with the compound] affects the reaction [Dexamethasone results in increased expression of NR3C1 protein] (PMID 32494933)
- Scopolamine inhibits the reaction [the compound results in decreased expression of NTF3 mRNA] (PMID 8635431)
- Ketamine inhibits the reaction [the compound results in increased expression of NTRK2 mRNA] (PMID 8635431)
- Scopolamine inhibits the reaction [the compound results in increased expression of NTRK2 mRNA] (PMID 8635431)
- Scopolamine inhibits the reaction [the compound results in increased expression of NTRK3 mRNA] (PMID 8635431)
- 3-chloroacetylindole affects the reaction [[the compound co-treated with Lithium Chloride] affects the expression of PARP1 protein] (PMID 31396050)
- bisindolylmaleimide affects the reaction [[the compound co-treated with Lithium Chloride] affects the expression of PARP1 protein] (PMID 31396050)
- [the compound co-treated with Lithium Chloride] affects the expression of PARP1 protein (PMID 31396050)
- U 0126 affects the reaction [[the compound co-treated with Lithium Chloride] affects the expression of PARP1 protein] (PMID 31396050)
- [the compound co-treated with Lithium Chloride co-treated with 3-chloroacetylindole] results in decreased phosphorylation of PEA15 protein (PMID 31396050)
- [the compound co-treated with Lithium Chloride] results in decreased phosphorylation of PEA15 protein (PMID 31396050)
- Resveratrol inhibits the reaction [the compound results in increased expression of PTGS2 mRNA] (PMID 23211629)
- Resveratrol inhibits the reaction [the compound results in increased expression of PTGS2 protein] (PMID 23211629)
- Sirolimus inhibits the reaction [the compound results in increased expression of PTGS2 mRNA] (PMID 23211629)
- Sirolimus inhibits the reaction [the compound results in increased expression of PTGS2 protein] (PMID 23211629)
- [Lithium co-treated with the compound] results in increased activity of PTK2B protein (PMID 16600505)
- [Lithium Chloride co-treated with the compound] results in decreased expression of RECK mRNA (PMID 31018114)
- [Lithium Chloride co-treated with the compound] results in decreased expression of RECK protein (PMID 31018114)
- 3-chloroacetylindole affects the reaction [[the compound co-treated with Lithium Chloride] results in increased phosphorylation of RELA protein] (PMID 31396050)
- bisindolylmaleimide affects the reaction [[the compound co-treated with Lithium Chloride] results in increased phosphorylation of RELA protein] (PMID 31396050)
- [the compound co-treated with Lithium Chloride] results in increased phosphorylation of RELA protein (PMID 31396050)
- U 0126 affects the reaction [[the compound co-treated with Lithium Chloride] results in increased phosphorylation of RELA protein] (PMID 31396050)
- [Lithium co-treated with the compound] results in increased expression of RET protein (PMID 12914250)
- dorsomorphin inhibits the reaction [Resveratrol inhibits the reaction [the compound results in increased phosphorylation of RPS6 protein]] (PMID 23211629)
- Resveratrol inhibits the reaction [the compound results in increased phosphorylation of RPS6 protein] (PMID 23211629)
- dorsomorphin inhibits the reaction [Resveratrol promotes the reaction [the compound results in increased expression of SIRT1 protein]] (PMID 23211629)
- Niacinamide inhibits the reaction [Resveratrol promotes the reaction [the compound results in increased expression of SIRT1 protein]] (PMID 23211629)
- Resveratrol promotes the reaction [the compound results in increased expression of SIRT1 protein] (PMID 23211629)
- [Lithium co-treated with the compound] results in increased activity of SRC protein (PMID 16600505)
- Dizocilpine Maleate inhibits the reaction [[Lithium co-treated with the compound] results in increased expression of TAC1 protein modified form] (PMID 11074153)
- [the compound co-treated with Lithium] results in increased expression of TAC1 mRNA (PMID 11074153)
- [the compound co-treated with Lithium] results in increased expression of TAC1 protein modified form (PMID 11074153)
- [Lithium Chloride co-treated with the compound] affects the reaction [Dexamethasone results in increased expression of TLR4 mRNA] (PMID 32494933)
- [Lithium Chloride co-treated with the compound] results in increased expression of TNF mRNA (PMID 31018114)
- [Lithium Chloride co-treated with the compound] results in increased expression of TNF protein (PMID 31018114)
- the compound inhibits the reaction [Phenylephrine results in increased expression of TNF protein] (PMID 17872965)
- Rosiglitazone inhibits the reaction [the compound results in increased expression of TNF protein] (PMID 18455351)

Effects on cell and tissue processes:
- 3-chloroacetylindole promotes the reaction [[the compound co-treated with Lithium Chloride] results in increased apoptotic process], in Dentate Gyrus, Astrocytes (PMID 31396050)
- AKT activator SC79 inhibits the reaction [[the compound co-treated with Lithium Chloride] results in increased apoptotic process], in Dentate Gyrus, Astrocytes (PMID 31396050)
- [Lithium Chloride co-treated with the compound] results in increased apoptotic process, in Hippocampus, Neurons (PMID 31018114)
- N-(oxo-5,6-dihydrophenanthridin-2-yl)-N,N-dimethylacetamide hydrochloride promotes the reaction [[the compound co-treated with Lithium Chloride] results in increased apoptotic process], in Dentate Gyrus, Astrocytes (PMID 31396050)
- [the compound co-treated with Lithium Chloride co-treated with 3-chloroacetylindole] results in increased apoptotic process, in CA1 Region, Hippocampal, Astrocytes (PMID 31396050)
- [the compound co-treated with Lithium Chloride] results in increased apoptotic process, in Dentate Gyrus, Astrocytes (PMID 31396050)
- the compound results in increased apoptotic process, in Embryo, Mammalian, Hippocampus, Neurons, Cells, Cultured (PMID 22824136)
- the compound results in increased apoptotic process, in Dentate Gyrus, Astrocytes (PMID 25101675)
- [the compound results in increased apoptotic process] which results in decreased expression of GFAP protein, in Dentate Gyrus, Astrocytes (PMID 25101675)
- U 0126 promotes the reaction [[the compound co-treated with Lithium Chloride] results in increased apoptotic process], in Dentate Gyrus, Astrocytes (PMID 31396050)
- the compound results in increased autophagy, in CA1 Region, Hippocampal, Neurons (PMID 19138675)
- the compound results in increased autophagy, in Hippocampus (PMID 19272430)
- Vitamin E inhibits the reaction [the compound results in increased autophagy], in CA1 Region, Hippocampal, Neurons (PMID 19138675)
- Vitamin E inhibits the reaction [the compound results in increased autophagy], in Hippocampus (PMID 19272430)
- Dexamethasone promotes the reaction [[[Lithium co-treated with the compound] affects calcium ion homeostasis] which results in decreased abundance of Calcium], in Serum (PMID 35595036)
- Dexamethasone promotes the reaction [[[Lithium co-treated with the compound] affects calcium ion homeostasis] which results in increased abundance of Calcium], in Hippocampus (PMID 35595036)
- [Lithium co-treated with the compound] affects calcium ion homeostasis, in Hippocampus (PMID 35595036)
- [Lithium co-treated with the compound] affects calcium ion homeostasis, in Serum (PMID 35595036)
- [[Lithium co-treated with the compound] affects calcium ion homeostasis] which results in decreased abundance of Calcium, in Serum (PMID 35595036)
- [[Lithium co-treated with the compound] affects calcium ion homeostasis] which results in increased abundance of Calcium, in Hippocampus (PMID 35595036)
- [3,4-dihydro-5-(4-(1-piperidinyl)butoxy)-1(2H)-isoquinolinone co-treated with the compound] results in increased cell death, in CA3 Region, Hippocampal, Astrocytes (PMID 25101675)
- 3,4-dihydro-5-(4-(1-piperidinyl)butoxy)-1(2H)-isoquinolinone inhibits the reaction [the compound results in decreased cell death], in CA1 Region, Hippocampal, Astrocytes (PMID 25101675)
- 3,4-dihydro-5-(4-(1-piperidinyl)butoxy)-1(2H)-isoquinolinone inhibits the reaction [the compound results in decreased cell death], in CA3 Region, Hippocampal, Astrocytes (PMID 25101675)
- 3,4-dihydro-5-(4-(1-piperidinyl)butoxy)-1(2H)-isoquinolinone inhibits the reaction [the compound results in increased cell death], in CA1 Region, Hippocampal, Neurons (PMID 25101675)
- 3,4-dihydro-5-(4-(1-piperidinyl)butoxy)-1(2H)-isoquinolinone inhibits the reaction [the compound results in increased cell death], in CA3 Region, Hippocampal, Neurons (PMID 25101675)
- 3,4-dihydro-5-(4-(1-piperidinyl)butoxy)-1(2H)-isoquinolinone inhibits the reaction [the compound results in increased cell death], in CA1 Region, Hippocampal, Astrocytes (PMID 25101675)
- 3,4-dihydro-5-(4-(1-piperidinyl)butoxy)-1(2H)-isoquinolinone promotes the reaction [the compound results in increased cell death], in CA3 Region, Hippocampal, Astrocytes (PMID 25101675)
- Acetylcysteine inhibits the reaction [the compound results in increased cell death], in Embryo, Mammalian, Hippocampus, Neurons, Cells, Cultured (PMID 22824136)
- Dizocilpine Maleate inhibits the reaction [the compound results in increased cell death], in Embryo, Mammalian, Hippocampus, Neurons, Cells, Cultured (PMID 22824136)
- Lovastatin inhibits the reaction [the compound results in increased cell death], in Hippocampus, Neurons (PMID 16400415)
- [N-(oxo-5,6-dihydrophenanthridin-2-yl)-N,N-dimethylacetamide hydrochloride co-treated with the compound] results in increased cell death, in CA3 Region, Hippocampal, Astrocytes (PMID 25101675)
- N-(oxo-5,6-dihydrophenanthridin-2-yl)-N,N-dimethylacetamide hydrochloride inhibits the reaction [the compound results in decreased cell death], in CA1 Region, Hippocampal, Astrocytes (PMID 25101675)
- N-(oxo-5,6-dihydrophenanthridin-2-yl)-N,N-dimethylacetamide hydrochloride inhibits the reaction [the compound results in decreased cell death], in CA3 Region, Hippocampal, Astrocytes (PMID 25101675)
- N-(oxo-5,6-dihydrophenanthridin-2-yl)-N,N-dimethylacetamide hydrochloride inhibits the reaction [the compound results in increased cell death], in CA1 Region, Hippocampal, Neurons (PMID 25101675)
- N-(oxo-5,6-dihydrophenanthridin-2-yl)-N,N-dimethylacetamide hydrochloride inhibits the reaction [the compound results in increased cell death], in CA3 Region, Hippocampal, Neurons (PMID 25101675)
- N-(oxo-5,6-dihydrophenanthridin-2-yl)-N,N-dimethylacetamide hydrochloride inhibits the reaction [the compound results in increased cell death], in CA1 Region, Hippocampal, Astrocytes (PMID 25101675)
- N-(oxo-5,6-dihydrophenanthridin-2-yl)-N,N-dimethylacetamide hydrochloride promotes the reaction [the compound results in increased cell death], in CA3 Region, Hippocampal, Astrocytes (PMID 25101675)
- the compound results in decreased cell death, in CA1 Region, Hippocampal, Astrocytes (PMID 25101675)
- the compound results in decreased cell death, in CA3 Region, Hippocampal, Astrocytes (PMID 25101675)
- the compound results in increased cell death, in Hippocampus, Neurons (PMID 16400415)
- the compound results in increased cell death, in Embryo, Mammalian, Hippocampus, Neurons, Cells, Cultured (PMID 22824136)
- the compound results in increased cell death, in Dentate Gyrus, Astrocytes (PMID 25101675)
- the compound results in increased cell death, in CA1 Region, Hippocampal, Neurons (PMID 25101675)
- the compound results in increased cell death, in CA3 Region, Hippocampal, Neurons (PMID 25101675)
- the compound results in increased cell death, in CA1 Region, Hippocampal, Astrocytes (PMID 25101675)
- the compound results in increased cell death, in Piriform Cortex, Astrocytes (PMID 25101675)
- [the compound results in increased cell death] which results in decreased expression of GLUL protein, in Dentate Gyrus, Astrocytes (PMID 25101675)
- [the compound results in increased cell death] which results in decreased expression of PARP1 protein, in Dentate Gyrus, Astrocytes (PMID 25101675)
- the compound results in increased cell population proliferation, in Dentate Gyrus (PMID 12646302)
- Lithium inhibits the reaction [the compound results in decreased chemical synaptic transmission], in Hippocampus (PMID 2175856)
- Phorbol 12,13-Dibutyrate inhibits the reaction [Lithium inhibits the reaction [the compound results in decreased chemical synaptic transmission]], in Hippocampus (PMID 2175856)
- the compound results in decreased chemical synaptic transmission, in Hippocampus (PMID 2175856)
- [Sphingosine co-treated with 1-(5-Isoquinolinesulfonyl)-2-Methylpiperazine] inhibits the reaction [Lithium inhibits the reaction [the compound results in decreased chemical synaptic transmission]], in Hippocampus (PMID 2175856)
- [Lithium Chloride co-treated with the compound] results in increased defecation, in Rectum (PMID 30639357)
- the compound results in increased evoked excitatory postsynaptic potential, in CA1 Region, Hippocampal, Pyramidal Cells (PMID 34536444)
- [Lithium Chloride co-treated with the compound] affects the reaction [[Dexamethasone affects glutamate metabolic process] which results in increased abundance of Glutamic Acid], in Hippocampus (PMID 32494933)
- Acetylcysteine promotes the reaction [the compound results in decreased glutathione biosynthetic process], in Embryo, Mammalian, Hippocampus, Neurons, Cells, Cultured (PMID 22824136)
- the compound results in decreased glutathione biosynthetic process, in Embryo, Mammalian, Hippocampus, Neurons, Cells, Cultured (PMID 22824136)
- [Lithium Chloride co-treated with the compound] results in increased lipid catabolic process, in Hippocampus, Neurons (PMID 31018114)
- Ketamine inhibits the reaction [[Lithium Chloride co-treated with the compound] results in increased mastication], in Mouth (PMID 30639357)
- [Lithium Chloride co-treated with the compound] results in increased mastication, in Mouth (PMID 30639357)
- the compound results in increased membrane lipid catabolic process, in Hippocampus (PMID 19368863)
- the compound results in increased membrane lipid catabolic process, in Brain (PMID 19715735)
- Thioctic Acid inhibits the reaction [the compound results in increased membrane lipid catabolic process], in Hippocampus (PMID 19368863)
- Thioctic Acid inhibits the reaction [the compound results in increased membrane lipid catabolic process], in Brain (PMID 19715735)
- besonprodil inhibits the reaction [[Lithium Chloride co-treated with the compound] results in increased microglial cell activation], in CA1 Region, Hippocampal (PMID 30639357)
- besonprodil inhibits the reaction [[Lithium Chloride co-treated with the compound] results in increased microglial cell activation], in Amygdala (PMID 30639357)
- Ketamine inhibits the reaction [[Lithium Chloride co-treated with the compound] results in increased microglial cell activation], in CA1 Region, Hippocampal (PMID 30639357)
- Ketamine inhibits the reaction [[Lithium Chloride co-treated with the compound] results in increased microglial cell activation], in Amygdala (PMID 30639357)
- [Lithium Chloride co-treated with the compound] results in increased microglial cell activation, in CA1 Region, Hippocampal (PMID 30639357)
- [Lithium Chloride co-treated with the compound] results in increased microglial cell activation, in Amygdala (PMID 30639357)
- [Lithium Chloride co-treated with the compound] results in increased microglial cell activation, in Dentate Gyrus (PMID 30639357)
- Ketamine inhibits the reaction [[Lithium Chloride co-treated with the compound] results in increased muscle contraction], in Forelimb (PMID 30639357)
- [Lithium Chloride co-treated with the compound] results in increased muscle contraction, in Forelimb (PMID 30639357)
- besonprodil inhibits the reaction [[Lithium Chloride co-treated with the compound] affects neuron cellular homeostasis], in CA1 Region, Hippocampal (PMID 30639357)
- besonprodil inhibits the reaction [[Lithium Chloride co-treated with the compound] affects neuron cellular homeostasis], in Amygdala (PMID 30639357)
- besonprodil inhibits the reaction [[Lithium Chloride co-treated with the compound] affects neuron cellular homeostasis], in Dentate Gyrus (PMID 30639357)
- Ketamine inhibits the reaction [[Lithium Chloride co-treated with the compound] affects neuron cellular homeostasis], in CA1 Region, Hippocampal (PMID 30639357)
- Ketamine inhibits the reaction [[Lithium Chloride co-treated with the compound] affects neuron cellular homeostasis], in Amygdala (PMID 30639357)
- Ketamine inhibits the reaction [[Lithium Chloride co-treated with the compound] affects neuron cellular homeostasis], in Dentate Gyrus (PMID 30639357)
- [Lithium Chloride co-treated with the compound] affects neuron cellular homeostasis, in CA1 Region, Hippocampal (PMID 30639357)
- [Lithium Chloride co-treated with the compound] affects neuron cellular homeostasis, in Amygdala (PMID 30639357)
- [Lithium Chloride co-treated with the compound] affects neuron cellular homeostasis, in Dentate Gyrus (PMID 30639357)
- the compound results in increased positive regulation of glutamate secretion, in Hippocampus (PMID 28174044)
- [propylparaben co-treated with Diazepam] inhibits the reaction [the compound results in increased positive regulation of glutamate secretion], in Hippocampus (PMID 28174044)
- the compound results in increased positive regulation of neuronal action potential, in Hippocampus (PMID 28174044)
- the compound results in increased positive regulation of neuronal action potential, in Cerebral Cortex, Neurons, Cells, Cultured (PMID 29596924)
- the compound results in increased positive regulation of neuronal action potential, in Embryo, Mammalian, Hippocampus, Neurons, Cells, Cultured (PMID 34536444)
- [propylparaben co-treated with Diazepam] inhibits the reaction [the compound results in increased positive regulation of neuronal action potential], in Hippocampus (PMID 28174044)
- Memantine inhibits the reaction [the compound results in increased positive regulation of neuron death], in CA1 Region, Hippocampal (PMID 29545205)
- Memantine inhibits the reaction [the compound results in increased positive regulation of neuron death], in Amygdala (PMID 29545205)
- Memantine inhibits the reaction [the compound results in increased positive regulation of neuron death], in Thalamus (PMID 29545205)
- the compound results in increased positive regulation of neuron death, in Dentate Gyrus (PMID 28174044)
- the compound results in increased positive regulation of neuron death, in CA1 Region, Hippocampal (PMID 28174044, 29545205)
- the compound results in increased positive regulation of neuron death, in CA3 Region, Hippocampal (PMID 28174044)
- the compound results in increased positive regulation of neuron death, in Amygdala (PMID 29545205)
- the compound results in increased positive regulation of neuron death, in Thalamus (PMID 29545205)
- [propylparaben co-treated with Diazepam] inhibits the reaction [the compound results in increased positive regulation of neuron death], in Dentate Gyrus (PMID 28174044)
- [propylparaben co-treated with Diazepam] inhibits the reaction [the compound results in increased positive regulation of neuron death], in CA1 Region, Hippocampal (PMID 28174044)
- [propylparaben co-treated with Diazepam] inhibits the reaction [the compound results in increased positive regulation of neuron death], in CA3 Region, Hippocampal (PMID 28174044)
- 3-chloroacetylindole inhibits the reaction [[the compound co-treated with Lithium Chloride] results in increased protein poly-ADP-ribosylation], in CA1 Region, Hippocampal, Astrocytes (PMID 31396050)
- 3-chloroacetylindole promotes the reaction [[the compound co-treated with Lithium Chloride] results in decreased protein poly-ADP-ribosylation], in Dentate Gyrus, Astrocytes (PMID 31396050)
- bisindolylmaleimide inhibits the reaction [[the compound co-treated with Lithium Chloride] results in increased protein poly-ADP-ribosylation], in CA1 Region, Hippocampal, Astrocytes (PMID 31396050)
- [the compound co-treated with Lithium Chloride] results in decreased protein poly-ADP-ribosylation, in Dentate Gyrus, Astrocytes (PMID 31396050)
- [the compound co-treated with Lithium Chloride] results in increased protein poly-ADP-ribosylation, in CA1 Region, Hippocampal, Astrocytes (PMID 31396050)
- the compound results in increased protein poly-ADP-ribosylation, in CA1 Region, Hippocampal, Neurons (PMID 25101675)
- the compound results in increased protein poly-ADP-ribosylation, in CA3 Region, Hippocampal, Neurons (PMID 25101675)
- the compound results in increased protein poly-ADP-ribosylation, in Dentate Gyrus, Cells (PMID 25101675)
- the compound results in increased protein poly-ADP-ribosylation, in CA1 Region, Hippocampal, Astrocytes (PMID 25101675)
- U 0126 inhibits the reaction [[the compound co-treated with Lithium Chloride] results in increased protein poly-ADP-ribosylation], in CA1 Region, Hippocampal, Astrocytes (PMID 31396050)
- U 0126 promotes the reaction [[the compound co-treated with Lithium Chloride] results in decreased protein poly-ADP-ribosylation], in Dentate Gyrus, Astrocytes (PMID 31396050)
- the compound results in increased regulation of blood pressure, in Hippocampus (PMID 1874274)
- the compound results in decreased regulation of organ growth, in Heart (PMID 17872965)
- [Dexamethasone results in increased response to chemical] affects the susceptibility to [Lithium co-treated with the compound] (PMID 35595036)
- the compound results in increased response to oxidative stress, in Hippocampus (PMID 19368863)
- the compound results in increased response to oxidative stress, in Brain (PMID 19715735)
- Thioctic Acid inhibits the reaction [the compound results in increased response to oxidative stress], in Hippocampus (PMID 19368863)
- Thioctic Acid inhibits the reaction [the compound results in increased response to oxidative stress], in Brain (PMID 19715735)
- [Lithium Chloride co-treated with the compound] results in decreased righting reflex (PMID 30639357)
- [Lithium Chloride co-treated with the compound] results in increased saliva secretion, in Mouth (PMID 30639357)
- [Lithium co-treated with the compound] affects sodium ion homeostasis, in Serum (PMID 35595036)
- [[Lithium co-treated with the compound] affects sodium ion homeostasis] which results in increased abundance of Sodium, in Serum (PMID 35595036)
- the compound results in decreased trans-synaptic signaling, in Embryo, Mammalian, Hippocampus, Neurons, Cells, Cultured (PMID 34536444)

Compound: Pilocarpine (MeSH D010862)
